# Cimifugin
KEGG compound C09000

## Properties
  Formula: C16H18O6
  Exact mass: 306.1103
  Mol weight: 306.31

## Classification
  Lipids > PK  Polyketides > PK13 Aromatic polyketides > PK1311 Benzopyranoids
  Phytochemical compounds > Polyketides > Pyrones > Chromones

## Cross-references
  CAS: 37921-38-3
  PubChem: 11192
  ChEBI: 3701
  KNApSAcK: C00002421
  J-GLOBAL: J17.999J
